A drug group

Class
Neuropsychiatric agent

This drug group is Benzodiazepine sedative-hypnotics.
KEGG drug group DG01835

Members
Flurazepam
D00329  Flurazepam (JAN/INN)
D00695  Flurazepam hydrochloride (USP)  <US>
D01408  Flurazepam hydrochloride (JP19)  <JP>
D00531  Nitrazepam (JP19/USAN/INN)  <JP>
D01230  Flunitrazepam (JP19/USAN/INN)  <JP>
D00311  Estazolam (JP19/USP/INN)  <JP/US>
D00387  Triazolam (JP19/USP/INN)  <JP/US>
D01657  Lormetazepam (JAN/USAN/INN)  <JP>
D00370  Temazepam (USP/INN)  <US>
Midazolam
D00550  Midazolam (JAN/USP/INN)  <JP/US>
D00696  Midazolam hydrochloride (USAN)  <US>
D05028  Midazolam maleate (USAN)
D01744  Brotizolam (JP19/USAN/INN)  <JP>
D00457  Quazepam (JAN/USP/INN)  <JP/US>
Loprazolam
D07326  Loprazolam (INN)
D08145  Loprazolam mesilate
D07327  Doxefazepam (INN)
D07328  Cinolazepam (INN)
D01593  Nimetazepam (JAN/INN)
D13231  Dimdazenil (INN)
D00293  Diazepam (JP19/USP/INN)  <JP/US>
D03083  Bentazepam (USAN/INN)
D01316  Mexazolam (JAN/INN)
D01286  Flutazolam (JAN/INN)
D01758  Haloxazolam (JP19/INN)
Rilmazafone
D08481  Rilmazafone (INN)
D01564  Rilmazafone hydrochloride hydrate (JP19)  <JP>
D07714  Climazolam (INN)
D02600  Demoxepam (USAN/INN)
D03631  Cyprazepam (USAN/INN)
D04248  Fosazepam (USAN/INN)
D05710  Reclazepam (USAN/INN)
